# CDK5RAP2 (CDK5 regulatory subunit associated protein 2)

Organism: Homo sapiens
Source: OmniPath curated transcription factor targets

Targets, with the resources that list them (2):
- MAD2L1 (mitotic arrest deficient 2 like 1): SIGNOR; PMID 19282672
- BUB1B (BUB1 mitotic checkpoint serine/threonine kinase B): SIGNOR; PMID 19282672
